Cinaciguat (JAN/INN)
KEGG drug D07577

Properties:
  Formula: C36H39NO5
  Exact mass: 565.2828
  Mol weight: 565.70

Efficacy:
  Vasodilator, Guanylate cyclase activator

Targets:
  GUCY1A
  GUCY1B

Pathways of the targets:
  Vascular smooth muscle contraction (hsa04270)
  Platelet activation (hsa04611)

Interactions:
  Drug interaction

Class:
  Cardiovascular agent
  DG03006  Guanylate cyclase activator

Classification:
  Drug groups > Cardiovascular agent > DG03006  Guanylate cyclase activator
  Target-based classification of drugs > Enzymes > Lyases (EC4) > Phosphorus-oxygen lyases > GUCY1A
  Target-based classification of drugs > Enzymes > Lyases (EC4) > Phosphorus-oxygen lyases > GUCY1B

Cross-references:
  CAS: 329773-35-5
  PubChem: 96024443
  ChEBI: 142433
  PDB-CCD: Z90[PDBj]
  LigandBox: D07577
  NIKKAJI: J1.895.309I
